Organism: Homo sapiens
Source: UniProt tissue, tissue

Members (5):
- BCAS3, GSTO1, ISYNA1, LRP10, MED15

Category: Blood leukocyte